Regulator: CCT239065
Type: chemical
Organism: Homo sapiens
Identifier: CID:44131523

Targets:
CCT239065 (chemical) down-regulates BRAF by chemical inhibition. Other
CCT239065 (chemical) down-regulates LCK by chemical inhibition. Other